Text mining of the figure suggests these Homo sapiens genes: VEGFA, VEGFB, VEGFC, VEGFD, PGF, HGF, IL6, SOS1, TGFB1, TGFB2, TGFB3, IL10, CXCL10, CXCL11, CXCL12, CXCL13, CXCL14, CXCL9, PF4, CXCL1, CXCL2, CXCL3, CXCL5, CXCL6, CXCL8, PPBP, HIF1A, EPAS1, HIF3A, ARNT, ARNT2, BMAL1, ITK, SLC22A3

Caption: Schematic illustration of non-cellular components of the tumor microenvironment (TME) and their influence on cancer stem cells (CSCs). The extracellular matrix (ECM) undergoes dynamic remodeling through proteins such as tenascin and hyaluronan, which signal via integrins to promote stemness, EMT, and metastasis. Soluble factors—including growth factors (VEGF, HGF), cytokines (IL-6, IL-10, TGF-β), chemokines, exosomes, nucleic acids, and metabolites—enhance CSC survival and plasticity. Hypoxia stabilizes hypoxia-inducible factors (HIFs), leading to acidic pH and activation of pathways governing CSC quiescence, self-renewal, metabolic adaptation, EMT, and invasion
Paper: Targeting cancer stem cell plasticity and tumor microenvironment crosstalk: a comprehensive review. Mutaz Jamal Al-khreisat, et al. Discov Oncol. 2026 Dec;17(NA). PMC12834896, F4
Pathway figure: Non-cellular components of the tumor microenvironment (TME) and their influence on cancer stem cells (CSCs)
